Ortholog: ubiquitin B
KEGG ortholog K04551
Symbol: UBB

[Pathways]
  Ubiquitin mediated proteolysis (map04120)
  Mitophagy - animal (map04137)
  Autophagy - animal (map04140)
  Parkinson disease (map05012)
  Pathways of neurodegeneration - multiple diseases (map05022)
  Shigellosis (map05131)
  Kaposi sarcoma-associated herpesvirus infection (map05167)

[Functional classification]
  KEGG Orthology (KO) > Brite Hierarchies > Protein families: genetic information processing > Ubiquitin system
  KEGG Orthology (KO) > Brite Hierarchies > Protein families: signaling and cellular processes > Exosome
  Ubiquitin system > Ubiquitins and ubiquitin-like proteins > Ubiquitins
  Exosome > Exosomal proteins > Exosomal proteins of breast milk
  Exosome > Exosomal proteins > Exosomal proteins of other body fluids (saliva and urine)
  Exosome > Exosomal proteins > Exosomal proteins of colorectal cancer cells
  Exosome > Exosomal proteins > Exosomal proteins of bladder cancer cells

[Genes in model organisms]
  Homo sapiens (human): UBB
  Mus musculus (house mouse): Ubb
  Rattus norvegicus (rat): Ubb

[References]
  Baker RT and Board PG. The human ubiquitin gene family: structure of a gene and pseudogenes from the Ub B subfamily. Nucleic Acids Res 15:443-63 (1987) PMID:3029682
  Komander D. The emerging complexity of protein ubiquitination. Biochem Soc Trans 37:937-53 (2009) doi:10.1042/BST0370937
